Sez6
Organism: Mus musculus
Protein name: Seizure protein 6

Receptors in cell-cell communication lists:
NONE: listed by Yuzwa 2016